Plin2: innate immunity interactions
Curated in InnateDB. Organism: Mus musculus.

- Complex of 3 interactors (physical association; Plin2 dna). chromatin immunoprecipitation assay, hepatoma cell line, PMID 14521963